VAC17 (SGD:S000000568)
Organism: Saccharomyces cerevisiae S288C
Type: Gene Ontology causal activity model

Annotated activities:
- VAC17 acts in vacuole inheritance [physical interaction: PMID 12594460]
- VAC17 has protein-membrane adaptor activity; input MYO2 [physical interaction: PMID 12642614]
Other statements:
- VAC17 (located in fungal-type vacuole membrane) [direct assay: PMID 12594460]
- VAC17 (part of Myo2p-Vac17p-Vac8p transport complex) [physical interaction: PMID 12594460]